SLC2A1 (solute carrier family 2 (facilitated glucose transporter), member 1)
Signalling relations curated in SPIKE. Organism: Homo sapiens.

Upstream: HIF-1 activates (+) SLC2A1 by transcription regulation [Elser 2008, PMID 18314489]
Upstream: ATM regulates (effect not stated) SLC2A1 by phosphorylation [Matsuoka 2007, PMID 17525332]
Upstream: ESR1 activates (+) SLC2A1 by transcription regulation [Wang 2004, PMID 14605097]
Interacts with: UBE2I (IP) [PMID 16713569]; GAPDH (IP) [PMID 16713569]; COPS6 (IP) [PMID 16169070]